MNXR169673: reaction in the MetaNetX namespace

Reaction: (9Z)-hexadecenoyl-CoA (MNXM1364251) + glycine (MNXM29) = N-(9Z-hexadecenoyl)-glycine (MNXM163456) + H(+) (MNXM1) + CoA (MNXM727276)
Mass and charge balanced.
Compounds:
- (9Z)-hexadecenoyl-CoA (MNXM1364251; chebi:61540), C37H60N7O17P3S, charge -4, SMILES CCCCCC/C=C\CCCCCCCC(=O)SCCNC(=O)CCNC(=O)[C@H](O)C(C)(C)COP(=O)([O-])OP(=O)([O-])OC[C@H]1O[C@@H](N2C=NC3=C2N=CN=C3N)[C@H](O)[C@@H]1OP(=O)([O-])[O-]
- glycine (MNXM29; chebi:57305), C2H5NO2, charge 0, SMILES [NH3+]CC(=O)[O-]
- N-(9Z-hexadecenoyl)-glycine (MNXM163456; chebi:134042), C18H32NO3, charge -1, SMILES CCCCCC/C=C\CCCCCCCC(=O)NCC(=O)[O-]
- H(+) (MNXM1; mnx:PROTON), H, charge 1, SMILES [H+]
- CoA (MNXM727276; chebi:57287), C21H32N7O16P3S, charge -4, SMILES CC(C)(COP(=O)([O-])OP(=O)([O-])OC[C@H]1O[C@@H](N2C=NC3=C2N=CN=C3N)[C@H](O)[C@@H]1OP(=O)([O-])[O-])[C@@H](O)C(=O)NCCC(=O)NCCS

The same reaction in each source database:
- Rhea 51372: (9Z)-hexadecenoyl-CoA + glycine = N-(9Z-hexadecenoyl)-glycine + CoA + H(+)
